# hyaluronate lyase
EC 4.2.2.1
Class: Lyases > Carbon-oxygen lyases > Acting on polysaccharides
Systematic name: hyaluronate lyase
Also called: hyaluronidase (ambiguous); glucuronoglycosaminoglycan lyase (ambiguous); spreading factor; mucinase (ambiguous)

Reaction
* Cleaves hyaluronate chains at a beta-D-GlcNAc-(1->4)-beta-D-GlcA bond, ultimately breaking the polysaccharide down to 3-(4-deoxy-beta-D-gluc-4-enuronosyl)-N-acetyl-D-glucosamine.

Reactions in KEGG
* Hyaluronic acid <=> n Hyaluronan-derived disaccharide (R06242)
* Hyaluronate <=> n 3-(4-Deoxy-beta-D-gluc-4-enuronosyl)-N-acetyl-D-glucosamine (R02465)

Comment
* The enzyme catalyses the degradation of hyaluronan by a beta-elimination reaction. Also acts on chondroitin. The product is more systematically known as 3-(4-deoxy-alpha-L-threo-hex-4-enopyranosyluronic acid)-2-acetamido-2-deoxy-D-glucose

Orthologs
* hyaluronate lyase (hysA, hylA, K01727)

History
* EC 4.2.2.1 created 1961 as EC 4.2.99.1, transferred 1972 to EC 4.2.2.1, modified 2001

References
* LINKER A et al. The formation of unsaturated disacharides from mucopoly-saccharides and their cleavage to alpha-keto acid by bacterial enzymes. J Biol Chem 235:3061-5 (1960) PMID:13762462
* MEYER K and RAPPORT MM. Hyaluronidases. Adv Enzymol Relat Subj Biochem 13:199-236 (1952) PMID:14943668
* Moran F et al. Extracellular and intracellular polygllacturonic acid trans-eliminases of Erwinia carotovora. Arch Biochem Biophys 123:298-306 (1968) PMID:5642600
